MNXR184881: reaction in the MetaNetX namespace

Reaction: luteolin (MNXM1086) + Flavin (MNXM729101) + 2 H2O (WATER) = (S)-eriodictyol (MNXM1326) + Reduced flavin (MNXM728242) + O2 (MNXM735438)
Not balanced or not checked.
Compounds:
- luteolin (MNXM1086; chebi:57545), C15H9O6, charge -1, SMILES O=C1C=C(C2=CC(O)=C(O)C=C2)OC2=CC([O-])=CC(O)=C12
- Flavin (MNXM729101; seedM:cpd11630), C12H9N4O2*, charge 0, SMILES [*]N1C2=CC(C)=C(C)C=C2N=C2C(=O)NC(=O)N=C21
- H2O (WATER; mnx:WATER), H2O, charge 0, SMILES [H]O[H]
- (S)-eriodictyol (MNXM1326; chebi:28412), C15H12O6, charge 0, SMILES O=C1C[C@@H](C2=CC(O)=C(O)C=C2)OC2=C1C(O)=CC(O)=C2
- Reduced flavin (MNXM728242; seedM:cpd21035), C12H11N4O2*, charge 0, SMILES [*]N1C2=CC(C)=C(C)C=C2NC2C(=O)NC(=O)N=C21
- O2 (MNXM735438; chebi:15379), O2, charge 0, SMILES O=O
EC numbers: 1.14.19.bi

The same reaction in each source database:
- ModelSEED rxn42951: O2 + Eriodictyol + Reduced flavin = 2 H2O + 2 H+ + Luteolin + Flavin
